Curated chemical-gene interactions, Comparative Toxicogenomics Database
Organism: Rattus norvegicus

The compound results in decreased activity of protein:
- Tpo (PMID 23959146)

Compound: captax (MeSH C005563)
